GTPBP8 (Homo sapiens): relations recorded in Comparative Toxicogenomics Database
This database curates links between chemicals and genes. Its gene-to-gene pairs are inferred by rule, often only because both genes are linked to the same chemical, so the cited papers may not show a direct effect.

GTPBP8 is affected by CGP 52608 [PMID 28238834]; CH-223191 [PMID 28655636]; Selenium [PMID 19244175]; Vitamin E [PMID 19244175]; all-trans-retinoic acid [PMID 33167477]; atrazine [PMID 22378314]; benzo[a]pyrene [PMID 27901495]; bisphenol A [PMID 25047013]; cyclosporin A [PMID 25562108]; deguelin [PMID 33512557]; dexamethasone [PMID 25047013]; diethylstilbestrol [PMID 36621641]; ketoconazole [PMID 36621641]; picoxystrobin [PMID 33512557]; quercetin [PMID 21632981]; ribonucleotide; temozolomide [PMID 31758290]; testosterone enanthate [PMID 17440010]; valproic acid [PMID 17963808, 23179753, 25979313].
GTPBP8 is in a complex with RORA.